9-methyl-trans-dec-2-enoyl-ACP (cpd11531) in ModelSEED biochemistry

formula C22H39N2O8PRS, charge -1, mass 523.0

Formed in:
- 9-methyl-3-hydroxy-decanoyl-ACP <=> H2O + 9-methyl-trans-dec-2-enoyl-ACP (rxn05394, EC 4.2.1.0)
Consumed in:
- NADPH + H+ + 9-methyl-trans-dec-2-enoyl-ACP <=> NADP + 9-methyl-decanoyl-ACP (rxn05395, EC 1.3.1.0)
- NADH + H+ + 9-methyl-trans-dec-2-enoyl-ACP <=> NAD + 9-methyl-decanoyl-ACP (rxn05441, EC 1.3.1.0)